PHF3 (PHD finger protein 3)
Signalling relations curated in SPIKE. Organism: Homo sapiens.

- Upstream: ATM regulates (effect not stated) PHF3 by phosphorylation [Matsuoka 2007, PMID 17525332]